Cell Cycle regulation in response to DNA damage
The Plant DNA Damage Response: Signaling Pathways Leading to Growth Inhibition and Putative Role in Response to Stress Conditions. Maher-Un Nisa, et al. Front Plant Sci. 2019;10:653. PMC6534066, F2

Cell Cycle regulation in response to DNA damage. Under normal conditions, protein accumulation of repressive MYB3Rs (rep-MYB3R) is restricted to S-phase during which they repress the transcription of G2 genes including CYCBs and CDKBs. Rep-MYB3R accumulation is kept low during G2 to M through phosphorylation of these transcription factors by CYCB/CDKB complexes, leading to their degradation by the proteasome (shaded shapes and arrows). Upon DNA damage, SOG1 regulates the intra S and G2/M checkpoint by targeting the core cell cycle genes WEE1, SMR5 and 7 and APC/C sub-units, and by indirectly controlling the accumulation of rep-MYB3Rs. How SOG1 acts on MYB3Rs degradation remains to be fully elucidated, but this pathway involved direct up-regulation of the genes encoding the ANAC044 and ANAC085 transcription factors. These two proteins influence repressive MYB3R accumulation through a mechanism that remains to be elucidated, although reduction of CYCB/CDKB complexes accumulation and activity likely contributes to this process by reducing MYB3R phosphorylation. WEE1 can inhibit S-phase progression by inhibiting the activity of CYCA/CDKA complexes. WEE1 and SMR5 and 7 can also inhibit the activity of CYCB1/CDKB complexes directly, whereas MYB3R and APC/C control the accumulation of the complex. Together, all these mechanisms contribute to lowering the activity of mitotic CDKs, leading to G2 arrest or endoreduplication. In addition to these SOG1-dependent mechanisms, E2Fa/RBR complexes likely contribute to the activation of cell cycle checkpoints possibly by regulating WEE1 or CYC and CDK genes, but their role remains to be fully elucidated. On this figure, red arrows indicate direct transcriptional regulations whereas black arrows indicate indirect regulations.
